Caption: Schematic diagram of GDP-L-fucose synthesis. GDP-L-fucose synthesis occurs by two cytosolic pathways, namely the de novo and salvage pathways. In de novo synthesis (A), GMD with coenzyme NADP+ removes one H2O-equivalent from GDP-D-mannose to form GDP-4-keto-6-deoxy-D-mannose. Then, GMER catalyzes epimerizations at C3 and C5 followed by an NADPH-dependent reduction of C4 to yield GDP-L-fucose. In the salvage pathway (B), Fuk transfers a single phosphate from ATP to free cytosolic L-fucose, yielding L-fucose-1-phosphate and the byproduct ADP. Next, FPGT transfers GMP from GTP to L-fucose-1-phosphate, producing GDP-L-fucose and pyrophosphate. Evidence presented here strongly supports the exclusive use of the de novo synthetic pathway in S. mansoni. GMD, GDP-D-mannose-4,6-dehydratase; GMER, GDP-4-keto-6-deoxy-D-mannose-3,5-epimerase-4-reductase; Fuk, L-fucokinase; FPGT, L-fucose-1-phosphate guanylyltransferase.
Paper: In silico analysis of the fucosylation-associated genome of the human blood fluke Schistosoma mansoni: cloning and characterization of the enzymes involved in GDP-L-fucose synthesis and Golgi import. Nathan A Peterson, et al. Parasit Vectors. 2013;6:201-201. PMC3718619, F1
Pathway figure: Schematic diagram of GDP-L-fucose synthesis
